Organisms with evidence: Saccharomyces cerevisiae, Homo sapiens, Ostreococcus tauri, Mortierella alpina, Physcomitrium patens
Source: MetaCyc
The source copy stores no step order; order and directions below are inferred from shared metabolites.

Reaction steps:
1. linoleate + coenzyme A + ATP => linoleoyl-CoA + diphosphate + AMP (EC 6.2.1.3)
   enzyme: acyl-CoA synthetase [Saccharomyces cerevisiae], encoded by FAA2 (YER015W); located in peroxisomal membrane
   enzyme: Very long-chain acyl-CoA synthetase [Homo sapiens], encoded by SLC27A2 (O14975); located in peroxisomal membrane, endoplasmic reticulum, peroxisomal lumen
   enzyme: linoleate:CoA ligase (AMP-forming) [Homo sapiens], encoded by ACSL1 (P33121)
2. linoleoyl-CoA + oxygen + 2 ferrocytochrome b5 + 2 H+ => γ-linolenoyl-CoA + 2 H2O + 2 ferricytochrome b5 (EC 1.14.19.3)
   enzyme: linoleoyl-CoA 6-desaturase [Ostreococcus tauri], encoded by d6 (Q4JDG7)
   enzyme: linoleoyl-CoA 6-desaturase [Homo sapiens], encoded by FADS2 (O95864); located in endoplasmic reticulum membrane, plasma membrane (sensu Animalia)
3. malonyl-CoA + γ-linolenoyl-CoA + H+ => 3-oxodihomo γ-linolenoyl-CoA + coenzyme A + CO2 (EC 2.3.1.-)
   enzyme: 3-oxodihomo γ-linolenoyl-CoA synthase [Homo sapiens], encoded by ELOVL7 (A1L3X0); located in endoplasmic reticulum membrane, endoplasmic reticulum
   enzyme: 3-oxo-dihomo γ-linolenoyl-CoA synthase [Homo sapiens], encoded by ELOVL5 (PRO0530); located in membrane
   enzyme: 3-oxo-dihomo γ-linolenoyl-CoA synthase, gene not recorded (protein C18 Δ6-polyunsaturated fatty acyl-CoA elongase)
   enzyme: 3-oxo-dihomo γ-linolenoyl-CoA synthase [Mortierella alpina], encoded by GLELO (A9ZLZ4)
   enzyme: 3-oxo-dihomo γ linolenoyl-[acp] synthase [Physcomitrella patens], encoded by PSE1; located in endoplasmic reticulum
4. (3R)-hydroxydihomo γ-linolenoyl-CoA => (2E,8Z,11Z,14Z)-icosatetraenoyl-CoA + H2O (EC 4.2.1.134)
   no enzyme is linked to this step in the database
5. (2E,8Z,11Z,14Z)-icosatetraenoyl-CoA + NADH + H+ => dihomo γ-linolenoyl-CoA + NAD+ (EC 1.3.1.93)
   no enzyme is linked to this step in the database
6. dihomo γ-linolenoyl-CoA + oxygen + 2 ferrocytochrome b5 + 2 H+ => arachidonoyl-CoA + 2 H2O + 2 ferricytochrome b5 (EC 1.14.19.44)
   enzyme: icosatrienoyl-CoA 5-desaturase [Homo sapiens], encoded by FADS1 (O60427)
7. (3R)-hydroxydihomo γ-linolenoyl-CoA + NAD(P)+ => 3-oxodihomo γ-linolenoyl-CoA + NAD(P)H + H+ (EC 1.1.1.330)
   enzyme: (3R)-hydroxydihomo γ-linolenoyl-CoA reductase [Homo sapiens], encoded by HSD17B12 (Q53GQ0); located in endoplasmic reticulum membrane, endoplasmic reticulum

Genes (11): FAA2, SLC27A2, ACSL1, d6, FADS2, ELOVL7, ELOVL5, GLELO, PSE1, FADS1, HSD17B12

This is the pathway arachidonate biosynthesis III (6-desaturase, mammals)

Identifier: PWY-7592
Synonyms: arachidonic acid biosynthesis III (metazoa)
Pathway class: Arachidonate Biosynthesis
Sub-pathways: gamma-linolenate biosynthesis II (animals)
Expected taxonomic range: Metazoa
Key reactions: linoleoyl-CoA 6-desaturase; icosatrienoyl-CoA 5-desaturase; linoleoyl-CoA 6-desaturase
